Organism: Clostridium beijerincki NCIMB 8052
Source: RegPrecise 3
Regulator type: Transcription factor
Regulation mode: activator
Size: 5 genes in 4 operons
Method: comparative genomics reconstruction; positions are relative to the first gene's start codon

Regulated operons:
Operon hcp
  Sites: GCGTAACCATTGTTACAG at -223 (score 5.5); TAGTAACGTATGTTACAG at -128 (score 5.8)
  hcp (Cbei_1434): Hydroxylamine reductase (EC 1.7.-.-)
Operon Cbei_4355
  Site: TTGTAACTTTTGTTACAT at -82 (score 5.8)
  Cbei_4355: Conserved protein
Operon Cbei_1845-Cbei_1846
  Site: TTGTATCATATGTTACGT at -178 (score 5.2)
  Cbei_1845: Conserved protein
  Cbei_1846: Conserved protein
Operon hcp
  Site: TAGTAACGTGTGTTACAG at -126 (score 5.2)
  hcp (Cbei_2276): Hydroxylamine reductase (EC 1.7.-.-)

Regulon: HcpR regulon
Biological process: Nitrosative stress response
Effector: Nitric oxide
Regulator family: CRP
Regulator locus tag: Cbei_0780
Regulog: HcpR - Clostridia-1
